MNXR165974: reaction in the MetaNetX namespace

Reaction: reduced [NADPH--hemoprotein reductase] (MNXM1090405) + O2 (MNXM735438) + a 3'-hydroxy,5'-unsubstituted flavanone (MNXM742235) = oxidized [NADPH--hemoprotein reductase] (MNXM1090406) + a 3',5'-dihydroxyflavanone (MNXM729582) + H2O (WATER)
Not balanced or not checked.
Compounds:
- reduced [NADPH--hemoprotein reductase] (MNXM1090405; rheaG:11964)
- O2 (MNXM735438; chebi:15379), O2, charge 0, SMILES O=O
- a 3'-hydroxy,5'-unsubstituted flavanone (MNXM742235; chebi:138951), C15H2O3*10, charge 0, SMILES [*]C1=CC([*])=C(C2([*])OC3=C(C(=O)C2([*])[*])C([*])=C([*])C([*])=C3[*])C([*])=C1O
- oxidized [NADPH--hemoprotein reductase] (MNXM1090406; rheaG:11965)
- a 3',5'-dihydroxyflavanone (MNXM729582; chebi:48025), C15H2O4*10, charge 0, SMILES [*]C1=C([*])C2=C(C(=O)C([*])([*])C([*])(C3=C([*])C(O)=C([*])C(O)=C3[*])O2)C([*])=C1[*]
- H2O (WATER; mnx:WATER), H2O, charge 0, SMILES [H]O[H]

The same reaction in each source database:
- Rhea 18797: a 3'-hydroxy,5'-unsubstituted flavanone + reduced [NADPH--hemoprotein reductase] + O2 = a 3',5'-dihydroxyflavanone + oxidized [NADPH--hemoprotein reductase] + H2O + H(+)
